3β-hydroxydrimenol, 2α-Hydroxydrimenol, 3-ketodrimenol biosynthetic gene cluster from Streptomyces clavuligerus CGMCC 4.1611 (MIBiG BGC0003090)

Organism: Streptomyces clavuligerus CGMCC 4.1611 (NCBI taxon 1901)
Biosynthetic class: terpene, Sesquiterpene (precursor FPP; synthases cavC)
Locus: GCA_028752555, positions 89849-93265. Evidence linking the locus to the compound: Heterologous expression [doi:10.3762/bjoc.20.73]
Annotation: completeness complete, quality high, entry retired (Invalid locus information GCA_028752555).

Compounds
- 3β-hydroxydrimenol: C15H26O2, 238.1933 Da; class Sesquiterpenoid; moieties trans-syn-drimene; SMILES C[C@@]12[C@](CC=C(C)[C@@H]2CO)([H])C(C)(C)[C@@H](O)CC1; bioactivity: inhibitor at 8.0 µg/mL; structure evidence: NMR [doi:10.3762/bjoc.20.73]; database ids pubchem:14433089, chemspider:75563837
- 2α-Hydroxydrimenol: also called drimene-2,11-diol; C15H26O2, 238.1933 Da; class Sesquiterpenoid; moieties trans-syn-drimene; SMILES C[C@@]12[C@](CC=C(C)[C@@H]2CO)([H])C(C)(C)C[C@H](O)C1; structure evidence: NMR [doi:10.3762/bjoc.20.73]; database ids chemspider:9282555, pubchem:11107419
- 3-ketodrimenol: also called 3-keto-drimenol; C15H24O2, 236.1776 Da; class Sesquiterpenoid; moieties trans-syn-drimene; SMILES C[C@@]12[C@](CC=C(C)[C@@H]2CO)([H])C(C)(C)C(CC1)=O; bioactivity: inhibitor at 1.7 µg/mL; structure evidence: NMR [doi:10.3762/bjoc.20.73]; database ids chemspider:28286231, pubchem:42604493

Enzyme order: cavC -> cavB => (-)-drimenol (C[C@@]12[C@](CC=C(C)[C@@H]2CO)([H])C(C)(C)CCC1), cyclized precursor (makes a precursor) [doi:10.3762/bjoc.20.73]
Enzyme order: cavC -> cavB -> cavA => 3β-hydroxydrimenol (C[C@@]12[C@](CC=C(C)[C@@H]2CO)([H])C(C)(C)[C@@H](O)CC1), final product; 2α-hydroxydrimenol (C[C@@]12[C@](CC=C(C)[C@@H]2CO)([H])C(C)(C)C[C@H](O)C1), final product [doi:10.3762/bjoc.20.73]

Annotated genes
- cavC (LL058_RS31005): type II terpen cyclase
- cavB (LL058_RS31010): hydrolase
- cavA (LL058_RS31015): cytochrome P450

References: doi:10.3762/bjoc.20.73, doi:10.1248/cpb.57.433